Spondyloepiphyseal Dysplasia Tarda, X-Linked
Organism: Homo sapiens
Source: DisGeNet, disease

Members (15):
ADAMTSL2, BCL2, COL11A1, COL2A1, COL9A1, DLL3, FLNA, FLT1, GLB1, HSPG2, KDR, SOST, TRAPPC2, TRPV4, VEGFA